ZNF138: pathway-derived functional interactions
Reactome functional interaction network. Organism: Homo sapiens.

ZNF138 is acted on by [expression control] FOS, NFYA, NFYB.